MNXR205983: reaction in the MetaNetX namespace

Reaction: PA(0:0/18:0) (MNXM1370225) + H2O (WATER) = 3 H(+) (MNXM1) + octadecanoate (MNXM236) + sn-glycerol 3-phosphate (MNXM66)
Mass and charge balanced.
Compounds:
- PA(0:0/18:0) (MNXM1370225; chebi:145242), C21H43O7P, charge 0, SMILES CCCCCCCCCCCCCCCCCC(=O)O[C@H](CO)COP(=O)(O)O
- H2O (WATER; mnx:WATER), H2O, charge 0, SMILES [H]O[H]
- H(+) (MNXM1; mnx:PROTON), H, charge 1, SMILES [H+]
- octadecanoate (MNXM236; chebi:25629), C18H35O2, charge -1, SMILES CCCCCCCCCCCCCCCCCC(=O)[O-]
- sn-glycerol 3-phosphate (MNXM66; chebi:57597), C3H7O6P, charge -2, SMILES O=P([O-])([O-])OC[C@H](O)CO

The same reaction in each source database:
- VMH LPLIPAL2A180: Water + 2-octadecanoyl-sn-glycerol 3-phosphate => 2 h + octadecanoate (n-C18:0) + Glycerol 3-phosphate
